Organisms with evidence: Pseudomonas aeruginosa, Escherichia coli str. K-12 substr. MG1655, Arabidopsis thaliana, Homo sapiens
Source: MetaCyc
The source copy stores no step order; order and directions below are inferred from shared metabolites.

Reaction steps:
1. putrescine + pyruvate <=> 4-aminobutanal + L-alanine (EC 2.6.1.113)
   enzyme: polyamine aminotransferase, gene not recorded (protein polyamine aminotransferase subunit); cofactors: pyridoxal 5'-phosphate
   enzyme: putrescine aminotransferase [Pseudomonas aeruginosa], encoded by spuC (PA0299); cofactors: pyridoxal 5'-phosphate
2. 4-aminobutanal + NAD+ + H2O => 4-aminobutanoate + NADH + 2 H+ (EC 1.2.1.19)
   enzyme: 4-aminobutyraldehyde dehydrogenase [Pseudomonas aeruginosa], encoded by kauB (Q9HTP2)
   enzyme: γ-aminobutyraldehyde dehydrogenase [Escherichia coli], encoded by patD (b1444); located in cytosol
   enzyme: 4-aminobutyraldehyde dehydrogenase [Arabidopsis thaliana], encoded by ALDH10A9 (At3g48170); located in peroxisome
   enzyme: 4-trimethylaminobutyraldehyde dehydrogenase [Homo sapiens], encoded by ALDH9A1 (P49189)
   enzyme: aminobutyraldehyde dehydrogenase [Escherichia coli], encoded by puuC (b1300); located in cytosol
   enzyme: aminobutyraldehyde dehydrogenase, gene not recorded (protein aminobutyraldehyde dehydrogenase subunit)

Genes (6): spuC, kauB, patD, ALDH10A9, ALDH9A1, puuC

This is the pathway putrescine degradation V

Identifier: PWY-3
Pathway class: Putrescine Degradation
Expected taxonomic range: Bacteria
Key reactions: putrescine--pyruvate aminotransferase
